MNXR180316: TR_met795_c_p

Reaction: 1,3-diphosphateglycerate [side 1] = 1,3-diphosphateglycerate [side 2]
Mass and charge balanced. Transport between compartments.
Compounds:
- 1,3-diphosphateglycerate (MNXM179158; seedM:cpd29946)

The same reaction in each source database:
- ModelSEED rxn33459 (TR_met795_c_p): 1,3-diphosphateglycerate [inside] = 1,3-diphosphateglycerate [outside]
- ModelSEED rxn33462 (TR_met795_c_m): 1,3-diphosphateglycerate [inside] = 1,3-diphosphateglycerate [outside]
